TECPR1 (tectonin beta-propeller repeat containing 1)
Signalling relations curated in SPIKE. Organism: Homo sapiens.

Interacts with: COL18A1 (IP) [PMID 20562859]; PLOD3 (IP) [PMID 20562859]; MCMBP (IP) [PMID 20562859]; CCT2 (IP) [PMID 20562859]; TRAPPC8 (IP) [PMID 20562859]; CCT3 (IP) [PMID 20562859]; CCT7 (IP) [PMID 20562859]; TRAPPC11 (IP) [PMID 20562859]; TRAPPC12 (IP) [PMID 20562859]